A drug

## Properties
* Component: Ampicillin sodium, Sulbactam sodium

## Efficacy
* Antibacterial

## Interactions
* Drug interaction

This drug is Ampicillin sodium and sulbactam sodium (JP18).
KEGG drug D02065
Also called: Unasyn-S (TN)

## Products
* AMPICILLIN AND SULBACTAM (Hikma Pharmaceuticals USA), AMPICILLIN AND SULBACTAM (Hikma Pharmaceuticals USA), AMPICILLIN AND SULBACTAM (Piramal Critical Care), AMPICILLIN AND SULBACTAM (Piramal Critical Care), AMPICILLIN AND SULBACTAM (Sagent Pharmaceuticals), AMPICILLIN AND SULBACTAM (Sagent Pharmaceuticals), AMPICILLIN AND SULBACTAM (WG Critical Care), AMPICILLIN AND SULBACTAM (WG Critical Care), AMPICILLIN AND SULBACTAM (West-Ward Pharmaceuticals Corp.), AMPICILLIN AND SULBACTAM (West-Ward Pharmaceuticals Corp.), AMPICILLIN AND SULBACTAM (West-Ward Pharmaceuticals Corp.), AMPICILLIN AND SULBACTAM (AuroMedics Pharma LLC), AMPICILLIN AND SULBACTAM (AuroMedics Pharma LLC), AMPICILLIN AND SULBACTAM (AuroMedics Pharma LLC), AMPICILLIN AND SULBACTAM (Hospira), AMPICILLIN AND SULBACTAM (Meitheal Pharmaceuticals), AMPICILLIN AND SULBACTAM (Meitheal Pharmaceuticals), AMPICILLIN SODIUM AND SULBACTAM SODIUM (Mylan Institutional LLC), AMPICILLIN SODIUM AND SULBACTAM SODIUM (Mylan Institutional LLC), AMPICILLIN AND SULBACTAM (Sagent Pharmaceuticals), AMPICILLIN AND SULBACTAM (Sagent Pharmaceuticals), AMPICILLIN AND SULBACTAM (Sandoz GmbH), AMPICILLIN AND SULBACTAM (Sandoz), AMPICILLIN AND SULBACTAM (Sandoz)

## Classification
* Anatomical Therapeutic Chemical (ATC) classification > J ANTIINFECTIVES FOR SYSTEMIC USE > J01 ANTIBACTERIALS FOR SYSTEMIC USE > J01C BETA-LACTAM ANTIBACTERIALS, PENICILLINS > J01CA Penicillins with extended spectrum > J01CA51 Ampicillin, combinations
* Anatomical Therapeutic Chemical (ATC) classification > J ANTIINFECTIVES FOR SYSTEMIC USE > J01 ANTIBACTERIALS FOR SYSTEMIC USE > J01C BETA-LACTAM ANTIBACTERIALS, PENICILLINS > J01CR Combinations of penicillins, incl. beta-lactamase inhibitors > J01CR01 Ampicillin and beta-lactamase inhibitor
* Anatomical Therapeutic Chemical (ATC) classification > J ANTIINFECTIVES FOR SYSTEMIC USE > J01 ANTIBACTERIALS FOR SYSTEMIC USE > J01R COMBINATIONS OF ANTIBACTERIALS > J01RA Combinations of antibacterials > J01RA01 Penicillins, combinations with other antibacterials
* USP drug classification > Antibacterials > Beta-lactam, Penicillins > Ampicillin Sodium/ Sulbactam Sodium
* Therapeutic category of drugs in Japan > 6  Agents against pathologic organisms and parasites > 61  Antibiotics > 613  Acting mainly on gram-positive and gram-negative bacteria > 6139  Others
* Antimicrobials > Antibacterials > Cell wall biosynthesis inhibitor, beta-lactam > Extended spectrum penicillin
* Antimicrobials abbreviations > Antibacterials > Cell wall biosynthesis inhibitor, beta-lactam > Extended spectrum penicillin
* Drugs listed in the Japanese Pharmacopoeia > Chemicals

## Comment
* Therapeutic category: 6139
* ATC code: J01CA51 J01CR01 J01RA01
* Product: D02065<JP/US>

## Cross-references
* PubChem: 7849127
* LigandBox: D02065
